FGF signaling pathway

Organism: multiple species (generic pathway)
Source: PANTHER Pathway P00021

The FGF family of ligands consists of at least 22 members, while there are four identified FGF receptors. The activity of Individual FGFs may also differ depending on their ability to bind heparan sulfateproteoglycans. The result is the activation of many downstream pathways and many cellular outcomes, including mitogenesis, differentiation, survival, apoptosis, and cell migration. Certain FGFs are also pro-angiogenic. Mutations in three of the four receptors result in more than a dozen human congenital disease.
Medline=1319744
Medline=14745970
Medline=9620845
PMID: 1319744
PMID: 14745970
PMID: 9620845

Outcomes:
- Mitogenesis Differentiation: activators (+): ERK1-2 {active}
- Survival Apoptosis cell migration: activators (+): p38 {active}
- Survival Apoptosis cell migration: activators (+): JNK1-3 {active}

Steps (the source gives no order; links and order are inferred where one step's product is used by another):

(1) State transition
Inputs: FGFR1-4
Outputs: 2 FGFR1-4 {active}
Compartment: cytoplasm
Catalyst: FGF
Where:
  FGFR1-4: family of Homo sapiens FGFR1, FGFR4, FGFR2, FGFR3; Bos taurus FGFR1, FGFR4, FGFR2, FGFR3; Canis lupus familiaris FGFR1, FGFR3; Danio rerio fgfr4, fgfr1a; Gallus gallus FGFR1, FGFR2, FGFR3; Macaca mulatta FGFR2, FGFR1, FGFR3; Monodelphis domestica FGFR2; Mus musculus Fgfr1, Fgfr2, Fgfr4, Fgfr3; Ornithorhynchus anatinus FGFR1; Pan troglodytes FGFR3, FGFR1, FGFR2; Rattus norvegicus Fgfr4, Fgfr2, Fgfr3, Fgfr1
  FGFR1-4 {active} (as a complex) = complex of FGFR1-4 {active}
  FGF: family of Homo sapiens FGF13, FGF4, FGF22, FGF6, FGF7, FGF20, FGF10, FGF8, FGF17, FGF9, FGF12, FGF1, FGF3, FGF11, FGF18, FGF5, FGF14; Bos taurus FGF6, FGF18, FGF16, FGF20, FGF8, FGF1, FGF5; Canis lupus familiaris FGF20, FGF7, FGF10, FGF18; Danio rerio fgf8a, fgf13b, fgf12a, fgf14, fgf3, fgf4; Gallus gallus FGF14, FGF8, FGF2, FGF1, FGF3; Macaca mulatta FGF5, FGF12, FGF2, FGF10, FGF16, FGF7; Monodelphis domestica FGF11, F6SHQ2, FGF16, FGF12, FGF2; Mus musculus Fgf14, Fgf2, Fgf18, Fgf13, Fgf3, Fgf9, Fgf8, Fgf17, Fgf6, Fgf22, Fgf1, Fgf16, Fgf12, Fgf11, Fgf5, Fgf7, Fgf10, Fgf4, Fgf20; Pan troglodytes FGF9, TMEM102, FGF7, FGF4, FGF12, FGF6, FGF1, FGF3, FGF17, CFAP299, FGF16; Rattus norvegicus Fgf2, Fgf7, Fgf11, Fgf14, Fgf1, Fgf12, Fgf5, Fgf6, Fgf17, Fgf20, Fgf16, Fgf9, Fgf10; Xenopus tropicalis fgf4, fgf12
Followed by: step 3, step 11

(2) State transition
Inputs: FGFR1-4
Outputs: 2 FGFR1-4 {active}
Compartment: cytoplasm
Catalyst: FGF
Followed by: step 3, step 11

(3) Heterodimer association
Inputs: RasGAP + FRS2 + SHP2 + Complex (SOS/Grb2) + SHC + PI3K + 2 FGFR1-4 {active} + PLCgamma
Outputs: Complex (FGFR1-4/PLC_gamma/ RasGAP/PI3K/ FRS2/SHP2/ SHC/Grb2/ SOS)
Compartment: cytoplasm
Where:
  RasGAP: family of Homo sapiens RASA4, RASA2, RASA1, RASA4B; Anopheles gambiae 1273239; Bos taurus RASA4B, RASA1, RASA2; Canis lupus familiaris RASA2; Drosophila melanogaster vap, RasGAP1; Macaca mulatta RASA1, RASA2; Mus musculus Rasal1, Rasa1; Ornithorhynchus anatinus RASA1; Pan troglodytes LOC742087, RASA1, RASA2; Rattus norvegicus Rasa1
  FRS2: family of Homo sapiens FRS3, FRS2; Bos taurus FRS2, FRS3; Canis lupus familiaris FRS2, FRS3; Gallus gallus FRS2; Monodelphis domestica FRS2; Mus musculus Frs2, Frs3; Pan troglodytes FRS2, FRS3; Rattus norvegicus Frs2
  SHP2: family of Homo sapiens PTPN6; Bos taurus PTPN11, PTPN6; Caenorhabditis elegans ptp-2; Canis lupus familiaris PTPN11; Danio rerio ptpn11a; Drosophila melanogaster csw; Gallus gallus PTPN11; Macaca mulatta PTPN6, PTPN11; Monodelphis domestica PTPN6, PTPN11; Mus musculus Ptpn11, Ptpn6; Pan troglodytes PTPN11; Rattus norvegicus Ptpn11, Ptpn6
  Complex (SOS/Grb2) = complex of Grb2 {active}, SOS {active}
  Grb2: family of Homo sapiens GRAP; Bos taurus GRAP; Caenorhabditis briggsae A0AAE9FGQ9; Caenorhabditis elegans sem-5; Danio rerio grb2b, grb2a; Drosophila melanogaster drk; Mus musculus Grap, Grb2; Rattus norvegicus Grap
  SOS: family of Homo sapiens SOS2, SOS1; Bos taurus SOS1; Canis lupus familiaris SOS2, SOS1; Dictyostelium discoideum gefA, gefB, gefY, gefR; Drosophila melanogaster Sos; Macaca mulatta SOS2; Monodelphis domestica SOS2, A0A5F8GMH3; Mus musculus Sos2, Sos1; Ornithorhynchus anatinus SOS2, SOS1; Pan troglodytes SOS1, SOS2; Rattus norvegicus Sos2, Sos1
  SHC: family of Homo sapiens SHC1, SHC3; Anopheles gambiae AGAP011463; Bos taurus SHC1; Drosophila melanogaster Shc; Macaca mulatta SHC1; Mus musculus Shc1, Shc3; Pan troglodytes SHC1, SHC3; Rattus norvegicus Shc1, Shc3
  PI3K: family of Homo sapiens PIK3CD, PIK3CB, PIK3CG, PIK3CA, PIK3C3, PIK3C2A, PIK3C2B; Anopheles gambiae AGAP010273, AGAP011036; Arabidopsis thaliana VPS34; Bos taurus PIK3CD, PIK3C3, PIK3C2B, PIK3CB, PIK3CA; Caenorhabditis elegans vps-34, age-1, piki-1; Canis lupus familiaris PIK3CA, PIK3CG, PIK3CB, PIK3C3; Dictyostelium discoideum pikC, pikB, pikE, pikA; Drosophila melanogaster Pi3K92E, Pi3K68D; Gallus gallus PIK3CA; Macaca mulatta PIK3CB, PIK3C2A, PIK3C3, PIK3CA, PIK3CD, PIK3CG; Monodelphis domestica PIK3C3, PIK3C2B, A0A5F8GWH0, PIK3CA; Mus musculus Pik3c3, Pik3ca, Pik3cb, Pik3cd, Pik3c2g, Pik3c2a, Pik3cg, Pik3c2b; Ornithorhynchus anatinus PIK3CB, PIK3C3, PIK3CA; Pan troglodytes PIK3C2A, PIK3CB, PIK3C3, PIK3CA, PIK3CG; Rattus norvegicus Pik3cd, Pik3c3, Pik3cb, Pik3c2g, Pik3c2a, Pik3ca, Pik3cg, Pik3c2b; Saccharomyces cerevisiae S288C VPS34; Schizosaccharomyces pombe 972h- pik3; Xenopus tropicalis pik3ca
  PLCgamma: family of Homo sapiens PLCG2, PLCG1; Bos taurus PLCG1, PLCG2; Caenorhabditis briggsae A0AAE9J6A1; Caenorhabditis elegans plc-3; Canis lupus familiaris PLCG2, PLCG1; Drosophila melanogaster sl; Macaca mulatta PLCG1, PLCG2; Monodelphis domestica PLCG1, PLCG2; Mus musculus Plcg2, Plcg1; Pan troglodytes PLCG2, PLCG1; Rattus norvegicus Plcg1
  Complex (FGFR1-4/PLC_gamma/ RasGAP/PI3K/ FRS2/SHP2/ SHC/Grb2/ SOS) = complex of SHP2, 2 FGFR1-4 {active}, SHC, FRS2, SOS {active}, Grb2 {active}, PI3K, PLCgamma, RasGAP
Followed by: step 6, step 7, step 4, step 8

(4) State transition
Inputs: Spry
Outputs: Spry {active}
Compartment: cytoplasm
Inhibited by: Complex (FGFR1-4/PLC_gamma/ RasGAP/PI3K/ FRS2/SHP2/ SHC/Grb2/ SOS)
Where:
  Spry: family of Homo sapiens SPRY2, SPRY1, SPRY4, SPRY3; Bos taurus SPRY3, SPRY4, SPRY1; Canis lupus familiaris SPRY4, SPRY2; Danio rerio spry4; Drosophila melanogaster sty; Gallus gallus SPRY2; Macaca mulatta SPRY4, SPRY3, SPRY1; Mus musculus Spry4, Spry1, Spry2; Pan troglodytes SPRY2, SPRY1, SPRY4; Rattus norvegicus Spry2, Spry1, Spry4
Followed by: step 5

(5) Heterodimer association
Inputs: Grb2 + SOS
Outputs: Complex (SOS/Grb2)
Compartment: cytoplasm
Inhibited by: Spry {active}
Followed by: step 3

(6) State transition
Inputs: GDP + Ras
Outputs: Ras {active} + GTP
Compartment: cytoplasm
Catalyst: Complex (FGFR1-4/PLC_gamma/ RasGAP/PI3K/ FRS2/SHP2/ SHC/Grb2/ SOS)
Inhibited by: Grb2 {active}
Where:
  Ras: family of Homo sapiens HRAS, NRAS; Anopheles gambiae 1269341; Aspergillus nidulans FGSC A4 rasA; Bos taurus KRAS, NRAS; Caenorhabditis briggsae A0AAE9AFB2; Caenorhabditis elegans let-60; Candida albicans SC5314 RAS1; Cryptococcus deneoformans JEC21 RAS1; Danio rerio hrasb, kras, hrasa, nras; Dictyostelium discoideum rasG, rasB, rasD, rasS, rasC; Dictyostelium purpureum rasC, rasB, rasS, rasD, rasG; Drosophila melanogaster Ras85D; Gallus gallus NRAS, HRAS; Macaca mulatta HRAS; Monodelphis domestica NRAS, F7F5X1, KRAS; Mus musculus Hras, Nras; Nematostella vectensis NEMVEDRAFT_v1g247341; Neurospora crassa OR74A ras-1; Pan troglodytes NRAS, HRAS; Rattus norvegicus Nras; Saccharomyces cerevisiae S288C RAS2, RAS1; Schizosaccharomyces pombe 972h- ras1; Sclerotinia sclerotiorum 1980 UF-70 SS1G_13801
Followed by: step 13, step 19

(7) State transition
Inputs: Akt
Outputs: Akt {active}
Compartment: cytoplasm
Catalyst: Complex (FGFR1-4/PLC_gamma/ RasGAP/PI3K/ FRS2/SHP2/ SHC/Grb2/ SOS)
Where:
  Akt: family of Homo sapiens AKT3, AKT1, AKT2; Anopheles gambiae 1269396; Bos taurus AKT1, AKT2, AKT3; Caenorhabditis elegans akt-1; Canis lupus familiaris AKT3; Danio rerio akt3b, akt2; Drosophila melanogaster Akt; Gallus gallus AKT1; Macaca mulatta AKT3, AKT1; Monodelphis domestica AKT3, AKT1; Mus musculus Akt3, Akt2, Akt1; Pan troglodytes AKT2, AKT3; Rattus norvegicus Akt2, Akt1
Followed by: step 19

(8) State transition
Inputs: PKC
Outputs: PKC {active}
Compartment: cytoplasm
Catalyst: Complex (FGFR1-4/PLC_gamma/ RasGAP/PI3K/ FRS2/SHP2/ SHC/Grb2/ SOS)
Where:
  PKC: family of Homo sapiens PRKCZ, PRKCE, PRKCH, PRKCB, PRKCD, PRKCQ, PRKCG, PRKCI, PRKCA; Anopheles gambiae AGAP002748, AGAP012252; Bos taurus PRKCH, PRKCZ, PRKCE, PRKCG, PRKCB, PRKCQ; Caenorhabditis briggsae A0AAE9D595; Caenorhabditis elegans tpa-1, pkc-3, pkc-1; Candida albicans SC5314 PKC1; Canis lupus familiaris PRKCQ, PRKCZ, PRKCH, PRKCD; Danio rerio prkci; Drosophila melanogaster inaC, Pkc53E; Gallus gallus PRKCI, PRKCZ; Macaca mulatta PRKCB, PRKCQ, PRKCG, PRKCA, PRKCE; Monodelphis domestica A0A5F8GDI8, F6RA79; Mus musculus Prkce, Prkcd, Prkcg, Prkch, Prkca, Prkci, Prkcq, Prkcz, Prkcb; Neurospora crassa OR74A NCU06544; Pan troglodytes PRKCH, PRKCA, PRKCE, PRKCI, PRKCB; Rattus norvegicus Prkci, Prkcg, Prkcd, Prkcq, Prkch, Prkcz; Saccharomyces cerevisiae S288C PKC1; Schizosaccharomyces pombe 972h- pck1, pck2; Xenopus tropicalis prkcb
Followed by: step 9

(9) State transition
Inputs: RKIP {active}
Outputs: RKIP
Compartment: cytoplasm
Catalyst: PKC {active}
Where:
  RKIP: family of Homo sapiens PEBP1; Anopheles gambiae 11176082, 1279876, 3290548, 11175838; Arabidopsis thaliana FT, CEN, TSF, TFL1; Bos taurus PEBP1; Caenorhabditis briggsae A0AAE9D660; Caenorhabditis elegans F40A3.3, Y69E1A.5; Dictyostelium discoideum DDB_G0275583; Drosophila melanogaster a5, CG10298, Pebp1, CG6180, CG7054, CG17917, CG17919; Macaca mulatta PEBP1; Mus musculus Pebp1, Pebp4, Pbp2; Oryza sativa Japonica Group Os11g0152500, HD3A, Os12g0152000, RFT1, MFT2; Pan troglodytes PEBP1; Rattus norvegicus Pebp1

(10) Heterodimer association
Inputs: Grb2 + SOS
Outputs: Complex (Grb2/SOS)
Compartment: cytoplasm
Where:
  Complex (Grb2/SOS) = complex of Grb2, SOS
Followed by: step 11

(11) Heterodimer association
Inputs: Complex (Grb2/SOS) + 2 FGFR1-4 {active}
Outputs: Complex (FGFR1-4/Grb2/ SOS)
Compartment: cytoplasm
Where:
  Complex (FGFR1-4/Grb2/ SOS) = complex of SOS, 2 FGFR1-4 {active}, Grb2
Followed by: step 12

(12) State transition
Inputs: GDP + Ras
Outputs: Ras {active} + GTP
Compartment: cytoplasm
Catalyst: Complex (FGFR1-4/Grb2/ SOS)
Followed by: step 13, step 19

(13) State transition
Inputs: Rac
Outputs: Rac {active}
Compartment: cytoplasm
Catalyst: Ras {active}
Where:
  Rac: family of Homo sapiens RAC2, RAC1; Anopheles gambiae 1281597; Arabidopsis thaliana ARAC9, ARAC11, ARAC7, ARAC1, ARAC2, ARAC4, ARAC3; Bos taurus RAC2; Branchiostoma floridae LOC118428683; Caenorhabditis briggsae A0AAE8ZMX6; Caenorhabditis elegans mig-2, ced-10, rac-2; Candida albicans SC5314 CDC42; Danio rerio rac1a, rac3b, rac1b, rac3a; Dictyostelium discoideum rac1C, rac1A, racC, rac1B, racB, racA; Dictyostelium purpureum rac1A, rac1B, racC; Drosophila melanogaster Rac2, Rac1, Mtl; Entamoeba histolytica HM-1:IMSS EHI_197840, RACA, RACC, RACG; Gallus gallus RAC1; Macaca mulatta A0A5F8A3D7; Monodelphis domestica RAC3; Mus musculus Rac2, Rac1; Oryza sativa Japonica Group RAC7, RAC6, RAC5, RAC1, RAC4, RAC2; Physcomitrium patens LOC112289166; Rattus norvegicus Rac2, Rac1; Xenopus tropicalis rac1
Followed by: step 14

(14) State transition
Inputs: MEKK1-5
Outputs: MEKK1-5 {active}
Compartment: cytoplasm
Catalyst: Rac {active}
Where:
  MEKK1-5: family of Homo sapiens MAP3K2, MAP3K3, MAP3K6, MAP3K4, MAP3K5; Bos taurus MAP3K4, MAP3K2, MAP3K1, MAP3K3, MAP3K5; Caenorhabditis elegans nsy-1; Canis lupus familiaris MAP3K3, MAP3K4; Drosophila melanogaster Ask1; Macaca mulatta MAP3K3, MAP3K5, MAP3K6, MAP3K2, MAP3K4, MAP3K1; Monodelphis domestica F7AKA6, MAP3K3; Mus musculus Map3k3, Map3k1, Map3k4, Map3k6, Map3k5, Map3k2; Pan troglodytes MAP3K6, MAP3K3, MAP3K1, MAP3K2, MAP3K5; Rattus norvegicus Map3k2, Map3k1, Map3k6, Map3k4, Map3k3
Followed by: step 15, step 17

(15) State transition
Inputs: MKK4,7
Outputs: MKK4,7 {active}
Compartment: cytoplasm
Catalyst: MEKK1-5 {active}
Where:
  MKK4,7: family of Homo sapiens MAP2K4, MAP2K7; Danio rerio map2k4a; Drosophila melanogaster Mkk4, hep; Macaca mulatta MAP2K4; Monodelphis domestica F7D0A6; Mus musculus Map2k4; Pan troglodytes MAP2K7, MAP2K4; Rattus norvegicus Map2k7
Followed by: step 16

(16) State transition
Inputs: JNK1-3
Outputs: JNK1-3 {active}
Compartment: cytoplasm
Catalyst: MKK4,7 {active}
Where:
  JNK1-3: family of Homo sapiens MAPK8, MAPK10, MAPK9; Bos taurus MAPK10; Caenorhabditis briggsae A0AAE9EUM1; Caenorhabditis elegans jnk-1; Canis lupus familiaris MAPK9, MAPK10; Danio rerio mapk10, mapk8b; Drosophila melanogaster bsk; Gallus gallus MAPK9, MAPK8, MAPK10; Macaca mulatta MAPK8, MAPK10; Monodelphis domestica MAPK9; Mus musculus Mapk9, Mapk10, Mapk8; Ornithorhynchus anatinus MAPK9; Pan troglodytes MAPK9, MAPK8; Rattus norvegicus Mapk10, Mapk9
Followed by: Survival Apoptosis cell migration

(17) State transition
Inputs: MKK3,6
Outputs: MKK3,6 {active}
Compartment: cytoplasm
Catalyst: MEKK1-5 {active}
Where:
  MKK3,6: family of Homo sapiens MAP2K6, MAP2K3; Anopheles gambiae 1271952; Bos taurus MAP2K6; Canis lupus familiaris MAP2K6; Macaca mulatta MAP2K6; Monodelphis domestica MAP2K6; Mus musculus Map2k3, Map2k6; Ornithorhynchus anatinus MAP2K3; Pan troglodytes MAP2K6; Rattus norvegicus Map2k6, Map2k3
Followed by: step 18

(18) State transition
Inputs: p38
Outputs: p38 {active}
Compartment: cytoplasm
Catalyst: MKK3,6 {active}
Where:
  p38: family of Homo sapiens MAPK13, MAPK12, MAPK11, MAPK14; Bos taurus MAPK14, MAPK13; Caenorhabditis elegans pmk-2, pmk-1; Canis lupus familiaris MAPK12, MAPK14, MAPK13; Danio rerio mapk12a, mapk14b, mapk14a; Drosophila melanogaster p38b, p38a; Macaca mulatta MAPK14, MAPK12, MAPK11; Monodelphis domestica MAPK13, MAPK14; Mus musculus Mapk14, Mapk13, Mapk12, Mapk11; Pan troglodytes MAPK13, MAPK14; Rattus norvegicus Mapk11, Mapk14, Mapk13, Mapk12
Followed by: Survival Apoptosis cell migration

(19) State transition
Inputs: Raf-1
Outputs: Raf-1 {active}
Compartment: cytoplasm
Catalyst: Ras {active} | PP2A
Inhibited by: Akt {active} | 14-3-3 | RKIP {active}
Where:
  Raf-1: family of Homo sapiens RAF1, ARAF; Canis lupus familiaris ARAF, RAF1; Gallus gallus RAF1; Macaca mulatta RAF1, ARAF; Monodelphis domestica F7BRK5; Mus musculus Araf, Raf1; Pan troglodytes RAF1; Rattus norvegicus Araf, Raf1
  14-3-3: family of Homo sapiens YWHAE, YWHAG, YWHAQ, SFN, YWHAZ, YWHAB; Anopheles gambiae 1269582, 1282015; Arabidopsis thaliana GRF9, GRF3, GRF13, GRF10, At1g22290, GRF8, GRF2, GRF6, GRF11, GRF5; Aspergillus nidulans FGSC A4 ANIA_04501; Bos taurus YWHAQ, YWHAB, YWHAG, YWHAE, YWHAZ; Caenorhabditis briggsae A0AAE8ZT94; Caenorhabditis elegans par-5, ftt-2; Candida albicans SC5314 BMH1; Canis lupus familiaris YWHAG; Chlamydomonas reinhardtii CHLRE_12g559250v5; Ciona intestinalis F6TNW3; Cryptococcus deneoformans JEC21 CNL03930; Danio rerio ywhag1, ywhae2, ywhag2, ywhaba, ywhae1; Dictyostelium discoideum fttB; Drosophila melanogaster 14-3-3epsilon, 14-3-3zeta; Entamoeba histolytica HM-1:IMSS EHI_025360, EHI_098280, EHI_006810; Eremothecium gossypii ATCC 10895 AGOS_AGR107C; Gallus gallus YWHAH, YWHAE, YWHAG, YWHAZ, YWHAQ, YWHAB; Ixodes scapularis 14-3-3epsilon; Macaca mulatta YWHAZ, SFN, YWHAG, YWHAQ; Monodelphis domestica LOC130456421, F7FRT9, YWHAH, F6TA21, YWHAG; Mus musculus Ywhae, Ywhab, Ywhag, Sfn, Ywhaq, Ywhaz, Ywhah; Mycosarcoma maydis UMAG_01366; Neurospora crassa OR74A nfh-2; Ornithorhynchus anatinus SFN, YWHAZ, YWHAH; Oryza sativa Japonica Group GF14C, GF14G, GF14F, GF14B, GF14A, GF14D; Pan troglodytes YWHAG, YWHAE, SFN, YWHAB, YWHAQ; Plasmodium falciparum 3D7 14-3-3I; Rattus norvegicus Ywhaz, Ywhag, Sfnl1, Ywhab, Ywhah, Ywhae, Ywhaq; Saccharomyces cerevisiae S288C BMH2, BMH1; Schizosaccharomyces pombe 972h- rad25, rad24; Xenopus tropicalis ywhag, ywhab, ywhaz
  PP2A: family of Homo sapiens PPP2R5A, PPP2R2D, PPP2R5B, PPP2R2A, PPP2CB, PPP2R2C, PPP2R5C, PPP2CA, PPP2R5D, PPP2R2B, PPP2R5E, PPP2R1A, PPP2R1B; Anopheles gambiae 1272934, 1271515, 1274649, 1279592; Arabidopsis thaliana PP2AA2, B''BETA, PP2A3, B''GAMMA, PP2AA1, PP2A2, PP2AB2, FYPP3, B'THETA, B'ETA, B'BETA, PPX2, FYPP1, PPX1, B''DELTA, B'EPSILON, PP2A5, B'ALPHA, PP2AA3, B''ALPHA, B'ZETA, B'DELTA; Aspergillus nidulans FGSC A4 pphA; Bos taurus PPP2R5E, PPP2R5D, PPP2CB, PPP2R1A, PPP2R2B, PPP2R2C, PPP2CA, PPP2R2A, PPP2R5B, PPP2R5A; Branchiostoma floridae LOC118420616, LOC118411223; Caenorhabditis briggsae A0AAE9DRY3; Caenorhabditis elegans pph-4.1, pptr-1, sur-6, pph-4.2, pptr-2; Canis lupus familiaris PPP2CB, PPP2R2C, PPP2R5E, PPP2R2D; Danio rerio ppp2cb, ppp2caa, ppp4ca, ppp2r5ea, ppp2r5eb, ppp2r2bb, ppp2cab, ppp2r1ba, ppp4cb, ppp2r1bb, ppp2r2ab, ppp2r2d; Dictyostelium discoideum phr2aB, pppA, ppp4c, pho2a, ppp6c; Dictyostelium purpureum DICPUDRAFT_98650, DICPUDRAFT_76474, DICPUDRAFT_47905, DICPUDRAFT_53645, DICPUDRAFT_91511; Drosophila melanogaster Pp2A-29B, tws, Pp4-19C, CG11597, PpV; Eremothecium gossypii ATCC 10895 AGOS_AER202C; Gallus gallus PPP2R2A, PPP2R2C, PPP2CA, PPP2R2B, PPP2R5A, PPP2R2D, PPP2R5E; Ixodes scapularis Pp4-19C, mts; Macaca mulatta PPP2R5E, PPP2CA, PPP2CB, PPP2R5A, PPP2R2D, PPP2R1A, PPP2R5D; Monodelphis domestica PPP2CA, F7DLW2, PPP2CB, PPP2R1B, PPP2R5D, PPP2R5A; Mus musculus Ppp2r2d, Ppp2ca, Ppp2r1b, Ppp2r5e, Ppp2r5c, Ppp2r5d, Ppp2r2c, Ppp2r2b, Ppp2cb, Ppp2r5a, Ppp2r5b, Ppp2r1a, Ppp4r1; Nematostella vectensis NEMVEDRAFT_v1g195622, NEMVEDRAFT_v1g177129; Neurospora crassa OR74A NCU03786, rgb-1, pp2A, pph-1, tng; Ornithorhynchus anatinus PPP2R5E, PPP4C, PPP2R5A; Oryza sativa Japonica Group PP2A4, Os01g0691700, Os02g0224200, PP2A2, Os09g0249700, Os10g0476600, Os09g0284200, PP2A1, Os03g0167700; Pan troglodytes PPP2R2C, PPP2R2D, PPP2R1B, PPP2R1A, PPP2R5E, PPP2R2A, PPP2R5B, PPP2R5D, H2QRH7, PPP2R2B, PPP2R5A; Parastagonospora nodorum SN15 A0A7U2F3W3; Physcomitrium patens LOC112277143, LOC112277736, LOC112293808; Plasmodium falciparum 3D7 PF3D7_0314400, PF3D7_0925400; Rattus norvegicus Ppp2r5e, Ppp2ca, Ppp2r2b, Ppp2r5d, Ppp2r5a, Ppp2cb, Ppp2r5c, Ppp2r5b, Ppp2r1a, Ppp2r2d, Ppp2r1b, Ppp4r1, Ppp2r2a; Saccharomyces cerevisiae S288C RTS1, TPD3, PPH3, PPG1, SIT4, CDC55, PPH22; Schizosaccharomyces pombe 972h- SPBC26H8.05c, par2, paa1, ppa2, ppa1, par1, pab1, ppe1; Sclerotinia sclerotiorum 1980 UF-70 SS1G_07871; Strongylocentrotus purpuratus LOC580852; Trichoplax adhaerens TRIADDRAFT_63380; Trypanosoma brucei brucei TREU927 Tb11.01.8740; Xenopus tropicalis ppp2r2b
Followed by: step 20

(20) State transition
Inputs: MEK1-2
Outputs: MEK1-2 {active}
Compartment: cytoplasm
Catalyst: Raf-1 {active}
Where:
  MEK1-2: family of Homo sapiens MAP2K2, MAP2K1; Bos taurus MAP2K1; Caenorhabditis elegans mek-2; Canis lupus familiaris MAP2K2; Drosophila melanogaster Dsor1; Gallus gallus MAP2K2; Leishmania major MKK2; Macaca mulatta MAP2K1; Monodelphis domestica MAP2K1; Mus musculus Map2k1, Map2k2; Pan troglodytes MAP2K1, MAP2K2; Rattus norvegicus Map2k1, Map2k2
Followed by: step 21

(21) State transition
Inputs: ERK1-2
Outputs: ERK1-2 {active}
Compartment: cytoplasm
Catalyst: MEK1-2 {active}
Where:
  ERK1-2: family of Homo sapiens MAPK3, MAPK1; Arabidopsis thaliana MPK3, MPK7, MPK6, MPK13, MPK14, MPK1, MPK11, MPK10, MPK4, MPK2; Aspergillus nidulans FGSC A4 mpkB; Bos taurus MAPK3; Caenorhabditis elegans mpk-1; Candida albicans SC5314 CEK1; Canis lupus familiaris MAPK1, A0A8I3NHW4; Chlamydomonas reinhardtii CHLRE_01g010000v5; Danio rerio mapk1, mapk3; Macaca mulatta MAPK1, MAPK3; Monodelphis domestica MAPK3, MAPK1, F7E823; Mus musculus Mapk3, Mapk1; Mycosarcoma maydis UMAG_03305; Neurospora crassa OR74A mak-2; Oryza sativa Japonica Group MPK1, MPK5, MPK3, MPK4; Pan troglodytes MAPK1, MAPK3; Parastagonospora nodorum SN15 A0A7U2HYS4; Rattus norvegicus Mapk3, Mapk1; Saccharomyces cerevisiae S288C KSS1, FUS3; Schizosaccharomyces pombe 972h- spk1; Sclerotinia sclerotiorum 1980 UF-70 SS1G_11866
Followed by: Mitogenesis Differentiation

Members (104): AKT1, AKT2, AKT3, ARAF, FGF1, FGF10, FGF11, FGF12, FGF13, FGF14, FGF17, FGF18, FGF20, FGF22, FGF3, FGF4, FGF5, FGF6, FGF7, FGF8, FGF9, FGFR1, FGFR2, FGFR3, FGFR4, FRS2, FRS3, GRAP, HRAS, MAP2K1, MAP2K2, MAP2K3, MAP2K4, MAP2K6, MAP2K7, MAP3K2, MAP3K3, MAP3K4, MAP3K5, MAP3K6, MAPK1, MAPK10, MAPK11, MAPK12, MAPK13, MAPK14, MAPK3, MAPK8, MAPK9, NRAS, PEBP1, PIK3C2A, PIK3C2B, PIK3C3, PIK3CA, PIK3CB, PIK3CD, PIK3CG, PLCG1, PLCG2, PPP2CA, PPP2CB, PPP2R1A, PPP2R1B, PPP2R2A, PPP2R2B, PPP2R2C, PPP2R2D, PPP2R5A, PPP2R5B, PPP2R5C, PPP2R5D, PPP2R5E, PRKCA, PRKCB, PRKCD, PRKCE, PRKCG, PRKCH, PRKCI, PRKCQ, PRKCZ, PTPN6, RAC1, RAC2, RAF1, RASA1, RASA2, RASA4, RASA4B, SFN, SHC1, SHC3, SOS1, SOS2, SPRY1, SPRY2, SPRY3, SPRY4, YWHAB, YWHAE, YWHAG, YWHAQ, YWHAZ